A KEGG ortholog group

[Functional classification]
  KEGG Orthology (KO) > Brite Hierarchies > Protein families: genetic information processing > Membrane trafficking
  KEGG Orthology (KO) > Brite Hierarchies > Protein families: genetic information processing > Ubiquitin system
  Enzymes > 2. Transferases > 2.3  Acyltransferases > 2.3.2  Aminoacyltransferases > 2.3.2.27  RING-type E3 ubiquitin transferase
  Membrane trafficking > Autophagy > ER-phagy > Other ER-phagy associated proteins
  Ubiquitin system > Ubiquitin ligases (E3) > Single Ring-finger type E3 > TRIM/RBCC proteins

Name of this ortholog: tripartite motif-containing protein 13
KEGG ortholog K12003
Symbol: TRIM13
EC: 2.3.2.27

[Genes in model organisms]
  Homo sapiens (human): TRIM13
  Mus musculus (house mouse): Trim13
  Rattus norvegicus (rat): Trim13
  Danio rerio (zebrafish): trim13

[References]
  Lerner M et al. The RBCC gene RFP2 (Leu5) encodes a novel transmembrane E3 ubiquitin ligase involved in ERAD. Mol Biol Cell 18:1670-82 (2007) PMID:17314412
